SynGO synapse annotation of Homer1
GO-CAM causal activity model. Organism: Rattus norvegicus.
Rationale: This paper identifies Homer1b/c as a Shank-interacting protein and uses immuno-EM to demonstrate localization in the PSD. Note: HOMER1a does not have this CC (see SynGO ticket #239). 9/3/2017 Pim: -Homer1b/c isoforms are different from Homer1a. I have made this annotation against the general Homer1 protein accession since this describes the general idea on the homer gene localization.. Experimental description: From M&M: Immunoelectron Microscopy We used a postembedding immunogold method as described previously (Zhao et al., 1998; Petralia et al., 1999). Briefly, a male Sprague-Dawley rat was perfused with [...]

Annotated activities:
1. activity of Homer1 [electron microscopy, immunodetection assay: PMID 10433269]
   occurs in: postsynaptic density (part of glutamatergic synapse (part of hippocampal formation)) [PMID 10433269]

Gene products: Homer1